KLF15: pathway-derived functional interactions
Reactome functional interaction network. Organism: Homo sapiens.

- KLF15 is acted on by [expression control] ESR1.